Transferred to 4.2.3.1
EC 4.2.99.2
Class: Lyases > Carbon-oxygen lyases > Other carbon-oxygen lyases

Comment
  Transferred entry: threonine synthase. Now EC 4.2.3.1, threonine synthase

History
  EC 4.2.99.2 created 1961, deleted 2000
